azidoprazosin
Homo sapiens, Comparative Toxicogenomics Database, MeSH C041552

Azidoprazosin binds to protein:
- ABCB1 (PMID 14978246)
- ABCG2 (PMID 18829547)

Interactions in context:
- Disulfiram inhibits the reaction [azidoprazosin binds to ABCB1 protein] (PMID 14978246)
- Lapatinib inhibits the reaction [azidoprazosin binds to ABCB1 protein] (PMID 18829547)
- [Tacrolimus binds to ABCB1 protein] inhibits the reaction [azidoprazosin binds to ABCB1 protein] (PMID 1381629)
- Lapatinib inhibits the reaction [azidoprazosin binds to ABCG2 protein] (PMID 18829547)
